ADP-L-glycero-beta-D-manno-heptose biosynthesis (MetaCyc pathway; reactions matched in BKMS-react)

1. ADP-D-glycero-D-manno-heptose = ADP-L-glycero-D-manno-heptose
   enzyme: ADP-glyceromanno-heptose 6-epimerase (EC 5.1.3.20) [Escherichia coli K-12 hldD]
   note: natural substrates
   ids: KEGG R05176; MetaCyc 5.1.3.20-RXN; SABIO-RK 4793; BRENDA BR196
2. D-sedoheptulose 7-phosphate = D-glycero-D-manno-heptose 7-phosphate
   enzyme: D-sedoheptulose 7-phosphate isomerase (EC 5.3.1.28) [Escherichia coli K-12 gmhA]
   note: natural substrates
   ids: MetaCyc RXN0-4301; BRENDA BR49208,BS402584
3. D-glycero-D-manno-heptose 7-phosphate + ATP = D-glycero-beta-D-manno-heptose 1,7-bisphosphate + ADP
   enzyme: D-glycero-beta-D-manno-heptose-7-phosphate kinase (EC 2.7.1.167) [Escherichia coli K-12 hldE]
   note: natural substrates
   ids: MetaCyc RXN0-4341; BRENDA BS402581
4. D-glycero-beta-D-manno-heptose 1,7-bisphosphate + H2O = D-glycero-beta-D-manno-heptose 1-phosphate + phosphate
   enzyme: D-glycero-beta-D-manno-heptose 1,7-bisphosphate 7-phosphatase (EC 3.1.3.82) [Escherichia coli K-12 gmhB]
   note: natural substrates
   ids: KEGG R05647; MetaCyc RXN0-4361; BRENDA BR49195
5. D-glycero-beta-D-manno-heptose 1-phosphate + ATP = ADP-D-glycero-beta-D-manno-heptose + diphosphate
   enzyme: D-glycero-beta-D-manno-heptose 1-phosphate adenylyltransferase (EC 2.7.7.70) [Escherichia coli K-12 hldE]
   note: natural substrates
   ids: KEGG R05644; MetaCyc RXN0-4342; BRENDA BR49189
Gene names in square brackets are Swiss-Prot proteins with that EC number.